OR51G1 (olfactory receptor, family 51, subfamily G, member 1)
Signalling relations curated in SPIKE. Organism: Homo sapiens.

- Member of: Olfactory receptors-F51 (family)